Text mining of the figure suggests these Homo sapiens genes: SCRIB, PRC1, CSK

Caption: (A,B) Scanning electron micrograph of a wild type (A) or GMR-upd (B) adult eye. Note the dramatic overgrowth in B.(C) Model of regulation of JAK/STAT pathway signaling in the developing eye imaginal disc. Notch signaling (Nact) induces upd in cells at the posterior midline (blue area). Upd activates Dome and Stat92E (labelled STATP) in adjacent cells. PRC1 normally repress upd expression, while JNK signaling can induce it. ESCRT components normally restrict Notch and Dome activity, while Csk represses Stat92E activity. In addition, early in eye development, Upd can act upstream of Notch and induce Notch activity at the midline (green arrow). Activated Stat92E (STATP) also restricts Notch activity by repressing expression of Ser, which encodes a Notch ligand.(D) Model of regulation of JAK/STAT pathway signaling by ESCRT components. Active Notch (magenta) and Dome (brown) receptors are trafficked into endosomes, where they can induce target genes like upd (green) and crb (blue), respectively. ESCRT factors promote the trafficking of Notch and Dome into the lysosome for degradation. In ESCRT mutants, Notch and Dome are trapped in an activated state in endosomes, where their unbridled activity causes cell cycle deregulation and transformation.(E) Model of metastatic tumors caused by gain of RasV12 and loss of scrib in the eye disc. In wild type epithelial cells (gray), Scrib repressed JNK activity. In a cell that has RasV12 and lacks scrib (yellow), JNK signaling is now activated and upd genes are ectopically expressed (green). The ectopic Upd protein (green) leads to autocrine and paracrine (not depicted) activation of Dome (brown) and Stat92E (blue). The autonomous collaboration of RasV12 and activated Stat92E causes neoplastic transformation and metastasis.
Paper: JAK/STAT pathway dysregulation in tumors: A Drosophila perspective. Marc Amoyel, et al. Semin Cell Dev Biol. ;0:96-103. PMC4037387, F2
Pathway figure: JAK/STAT pathway dysregulation in tumors: A Drosophila perspective
